IL8
Organism: Homo sapiens

Receptors in cell-cell communication lists:
CD79A (B-cell antigen receptor complex-associated protein alpha chain): listed by LRdb, Ramilowski 2015, iTALK; putative; cytokine
CXCR1 (C-X-C chemokine receptor type 1): listed by LRdb, Ramilowski 2015, iTALK; literature supported; cytokine
CXCR2 (C-X-C chemokine receptor type 2): listed by LRdb, Ramilowski 2015, iTALK; literature supported; cytokine; PMID 11511101, 1379593, 10188995, 15946947, 8940121, 15282370, 9464567, 8702798, 8626516
KDR (Vascular endothelial growth factor receptor 2): listed by LRdb, Ramilowski 2015, iTALK; putative; cytokine
SDC1 (Syndecan-1): listed by LRdb, Ramilowski 2015, iTALK; literature supported; cytokine; PMID 12902511
SDC2 (Syndecan-2): listed by LRdb, Ramilowski 2015, iTALK; literature supported; cytokine; PMID 14527339
SDC3 (Syndecan-3): listed by LRdb, Ramilowski 2015, iTALK; putative; cytokine
DARC: listed by Ramilowski 2015, iTALK; literature supported; cytokine
ACKR1 (Atypical chemokine receptor 1): listed by LRdb